Reaction: O2 + Hydroquinone <-> cis,trans-4-Hydroxymuconic semialdehyde (SABIO-RK)
Pathways: Aminobenzoate degradation; Chlorocyclohexane and chlorobenzene degradation; Microbial metabolism in diverse environments
KEGG Reaction: R05246